Pathway: adenosylcobalamin biosynthesis
Organism: Synechococcus sp. (strain ATCC 27144 / PCC 6301 / SAUG 1402/1) (Anacystis nidulans)

Class: Cofactor biosynthesis

Member: Cobyric acid synthase, gene cobQ (syc1301_c), UniProt Q5N2H9
  Function: Catalyzes amidations at positions B, D, E, and G on adenosylcobyrinic A,C-diamide. NH(2) groups are provided by glutamine, and one molecule of ATP is hydrogenolyzed for each amidation.
  Evidence for the pathway: by sequence model

Sub-pathway: cob(II)yrinate a,c-diamide from sirohydrochlorin (anaerobic route)
Step 6 of 10: Cobalt-precorrin-5B C(1)-methyltransferase, gene cbiD (syc1321_d), UniProt Q5N2F9, EC 2.1.1.195
  Co-precorrin-5B + S-adenosyl-L-methionine = Co-precorrin-6A + S-adenosyl-L-homocysteine [RHEA:26285]
  Function: Catalyzes the methylation of C-1 in cobalt-precorrin-5B to form cobalt-precorrin-6A.
  Evidence for the pathway: by sequence model
Step 10 of 10: Cobyrinate a,c-diamide synthase, gene cbiA (syc2239_c), UniProt Q5MZU1, EC 6.3.5.11
  cob(II)yrinate + 2 L-glutamine + 2 ATP + 2 H2O = cob(II)yrinate a,c diamide + 2 L-glutamate + 2 ADP + 2 phosphate + 2 H(+) [RHEA:26289]
  Cofactors: Mg(2+)
  Function: Catalyzes the ATP-dependent amidation of the two carboxylate groups at positions a and c of cobyrinate, using either L-glutamine or ammonia as the nitrogen source.
  Evidence for the pathway: by sequence model

Sub-pathway: adenosylcobalamin from cob(II)yrinate a,c-diamide
Step 7 of 7: Adenosylcobinamide-GDP ribazoletransferase, gene cobS (syc1064_d), UniProt Q5N366, EC 2.7.8.26
  alpha-ribazole + adenosylcob(III)inamide-GDP = adenosylcob(III)alamin + GMP + H(+) [RHEA:16049]
  alpha-ribazole 5'-phosphate + adenosylcob(III)inamide-GDP = adenosylcob(III)alamin 5'-phosphate + GMP + H(+) [RHEA:23560]
  Cofactors: Mg(2+)
  Location: Cell inner membrane; Multi-pass membrane protein
  Function: Joins adenosylcobinamide-GDP and alpha-ribazole to generate adenosylcobalamin (Ado-cobalamin). Also synthesizes adenosylcobalamin 5'-phosphate from adenosylcobinamide-GDP and alpha-ribazole 5'-phosphate.
  Evidence for the pathway: by sequence model
